Organism: Bos taurus
Type: enzyme
EC: 2.3.1.-
General function: Involved in DNA binding
Specific function: Probable acetyltransferase that binds the 5'-GGACTACAG-3' sequence of coproporphyrinogen oxidase promoter. Able to activate transcription of a reporter construct in vitro (By similarity).

Associated metabolites:
Coproporphyrinogen III

Protein: N-acetyltransferase 14 (gene NAT14, UniProt Q3MHZ1, BMDBP01255)